MNXR103684: RE2476

Reaction: D-mannose + L-tryptophan = 1-(1,2,3,4,5-Pentahydroxypent-1-yl)-1,2,3,4-tetrahydro-beta-carboline-3-carboxylate + H2O
Mass and charge balanced.
Compounds:
- D-mannose (MNXM1364107; chebi:4208), C6H12O6, charge 0, SMILES OC[C@H]1OC(O)[C@@H](O)[C@@H](O)[C@@H]1O
- L-tryptophan (MNXM741553; chebi:57912), C11H12N2O2, charge 0, SMILES [NH3+][C@@H](CC1=CNC2=C1C=CC=C2)C(=O)[O-]
- 1-(1,2,3,4,5-Pentahydroxypent-1-yl)-1,2,3,4-tetrahydro-beta-carboline-3-carboxylate (MNXM32416; chebi:169367), C17H22N2O7, charge 0, SMILES O=C(O)C1CC2=C(NC3=C2C=CC=C3)C(C(O)C(O)C(O)C(O)CO)N1
- H2O (WATER; mnx:WATER), H2O, charge 0, SMILES [H]O[H]

The same reaction in each source database:
- BiGG RE2476C (RE2476): H2O H2O + 1-(1,2,3,4,5-pentahydroxypent-1-yl)-1,2,3,4-tetrahydro-beta-carboline-3-carboxylate = D-Mannose + L-Tryptophan
- VMH RE2476C: D-Mannose + L-tryptophan => Water + 1-(1,2,3,4,5-pentahydroxypent-1-yl)-1,2,3,4-tetrahydro-beta-carboline-3-carboxylate
